Pathway figure: New Insights Into the Biosynthesis of Typical Bioactive Components in the Traditional Chinese Medicinal Fungus Cordyceps militaris
Paper: New Insights Into the Biosynthesis of Typical Bioactive Components in the Traditional Chinese Medicinal Fungus Cordyceps militaris . Xiuyun Wu, et al. Front Bioeng Biotechnol. 2021;9:801721. PMC8719641, F2

Caption: Cordycepin biosynthesis pathway. Abbreviations: 5′-RP, ribose-5-phosphate; PRPP, phosphoribosyl pyrophosphate; IMP, inosine monophosphate; ASUC, N6-(1,2-dicarboxyethyl)-AMP; AMP, adenosine-5′-monophosphate; ADP, adenosine diphosphate; 2′-dADP, 2′-deoxyadenosine diphosphate; 2′,3′-cAMP, 2′3′-cyclic monophosphate; 3′-dAMP, adenosine-3′-monophosphate; 2′-C-3′-dA, 2′-carbonyl-3′-deoxyadenosine; PTN, pentostatin; 3′-dI, 3′-deoxyinosine; PRPPK, phosphoribose pyrophosphate kinase; ADS, adenylosuccinate synthase; ADL, adenylosuccinate lyase; ADEK, adenylate kinase; NT5E, 5′-nucleotidase; ADK, adenosine kinase; ADN, adenosine nucleosidase; RNR, ribonucleotide reductases; RNRM, RNR small subunit, NK/CNS3, an N-terminal nucleoside kinase of Cns3; HisG/CNS3, a C-terminal HisG family of ATP phosphoribosyl transferases in Cns3; CNS2, HDc family of metal-dependent phosphohydrolase domain in Cns2; CNS1, the oxidoreductase/dehydrogenase domain in Cns1; ADA, adenosine deaminase. The bold arrow indicates the main synthesis direction of cordycepin, the dashed arrow represents the pathway that needs further verification, the full line represents the established pathway.
